Pathway: GMP biosynthesis
Organism: Streptococcus pneumoniae (strain Taiwan19F-14)

Class: Purine metabolism

Sub-pathway: GMP from XMP (L-Gln route)
Step 1 of 1: GMP synthase [glutamine-hydrolyzing], gene guaA (SPT_0829), UniProt C1CQS0, EC 6.3.5.2
  XMP + L-glutamine + ATP + H2O = GMP + L-glutamate + AMP + diphosphate + 2 H(+) [RHEA:11680]
  Function: Catalyzes the synthesis of GMP from XMP.
  Evidence for the pathway: by sequence model
